GPR84 (Homo sapiens): relations recorded in Comparative Toxicogenomics Database
Pathway Commons computed the links between genes from records about chemicals. Many just mean that two genes share a chemical or a treatment in the cited papers.

GPR84 is affected by (-)-demecolcine [PMID 23649840]; CGP 52608 [PMID 28238834]; Vincristine [PMID 23649840]; aflatoxin B1 [PMID 27153756]; all-trans-retinoic acid [PMID 33167477]; alpha phellandrene [PMID 25075043]; bisphenol A [PMID 31601247]; endosulfan [PMID 28108160]; fulvestrant [PMID 31601247]; lipopolysaccharide [PMID 18192897, 25890327, 26582142]; nickel atom [PMID 23195993, 25583101]; ozone [PMID 26035830]; phorbol 13-acetate 12-myristate [PMID 30881588, 31068361]; sulforaphane [PMID 26833863].
GPR84 is in a complex with RORA.